Organism: Chlorobium phaeobacteroides (strain DSM 266 / SMG 266 / 2430)

Sub-pathway: alpha-ribazole from 5,6-dimethylbenzimidazole
Step 1 of 2: Nicotinate-nucleotide--dimethylbenzimidazole phosphoribosyltransferase, gene cobT (Cpha266_0999), UniProt A1BF69, EC 2.4.2.21
  5,6-dimethylbenzimidazole + nicotinate beta-D-ribonucleotide = alpha-ribazole 5'-phosphate + nicotinate + H(+) [RHEA:11196]
  Function: Catalyzes the synthesis of alpha-ribazole-5'-phosphate from nicotinate mononucleotide (NAMN) and 5,6-dimethylbenzimidazole (DMB).
  Evidence for the pathway: by sequence model

Pathway: alpha-ribazole biosynthesis (nucleoside biosynthesis) in Chlorobium phaeobacteroides (strain DSM 266 / SMG 266 / 2430).
